Curated chemical-gene interactions, Comparative Toxicogenomics Database (part 1 of 2)
Organism: Rattus norvegicus

The compound results in increased palmitoylation of protein:
- Gnai1, Gnao1, Gnaq, Gnas (PMID 9732414)

The compound results in increased expression of protein:
- Ccl5 (PMID 38701902)
- Fgf1 (PMID 15264218)
- Ptgs2 (PMID 21262218)

The compound binds to protein:
- Htr1a (PMID 21126535)
- Htr1b (PMID 11888550)
- Htr2a (PMID 8627522)

The compound results in increased expression of mRNA:
- Fos (PMID 10700011)
- Ptgs2 (PMID 21262218)

The compound results in increased secretion of protein:
- Calca (PMID 14991081)

The compound results in increased activity of protein:
- Htr3a (PMID 32209479)

The compound results in increased phosphorylation of protein:
- Myl2 (PMID 28068085)

Interactions in context:
- Fluoxetine inhibits the reaction [the compound results in increased expression of AQP3 protein] (PMID 25766885)
- [Butyrates co-treated with the compound] results in increased expression of BDNF mRNA (PMID 19360904)
- [trichostatin A co-treated with the compound] results in increased expression of BDNF mRNA (PMID 19360904)
- [Valproic Acid co-treated with the compound] results in increased expression of BDNF mRNA (PMID 19360904)
- Dinoprostone inhibits the reaction [Flurbiprofen inhibits the reaction [the compound results in increased secretion of CALCA protein]] (PMID 14991081)
- Flurbiprofen inhibits the reaction [Histamine promotes the reaction [[KNG1 protein co-treated with the compound] results in increased secretion of CALCA protein]] (PMID 11166334)
- Flurbiprofen inhibits the reaction [[KNG1 protein co-treated with the compound co-treated with Histamine] results in increased secretion of CALCA protein] (PMID 12791437)
- Flurbiprofen inhibits the reaction [the compound results in increased secretion of CALCA protein] (PMID 14991081)
- Histamine promotes the reaction [[KNG1 protein co-treated with the compound] results in increased secretion of CALCA protein] (PMID 11166334)
- [KNG1 protein co-treated with the compound co-treated with Histamine] results in increased secretion of CALCA protein (PMID 12791437)
- [KNG1 protein co-treated with the compound] results in increased secretion of CALCA protein (PMID 11166334)
- 8-Hydroxy-2-(di-n-propylamino)tetralin inhibits the reaction [CRH protein results in increased secretion of the compound] (PMID 14575894)
- corticotropin releasing hormone (9-41) inhibits the reaction [CRH protein results in increased secretion of the compound] (PMID 14575894)
- CRH protein results in increased secretion of the compound (PMID 14575894)
- [DDC protein results in decreased carboxylation of 5-Hydroxytryptophan] which results in increased chemical synthesis of the compound (PMID 32243540)
- the compound inhibits the reaction [Rotenone results in decreased expression of DRD1 mRNA] (PMID 20887679)
- the compound inhibits the reaction [Rotenone results in decreased expression of DRD1 protein] (PMID 20887679)
- the compound inhibits the reaction [Rotenone results in increased expression of DRD2 mRNA] (PMID 20887679)
- the compound inhibits the reaction [Rotenone results in increased expression of DRD2 protein] (PMID 20887679)
- FGF5 protein affects the uptake of the compound (PMID 8167846)
- GHRL protein results in decreased export of the compound (PMID 20553917)
- Methiothepin inhibits the reaction [the compound results in increased palmitoylation of GNAI1 protein] (PMID 9732414)
- Methiothepin inhibits the reaction [the compound results in increased palmitoylation of GNAO1 protein] (PMID 9732414)
- Methiothepin inhibits the reaction [the compound results in increased palmitoylation of GNAQ protein] (PMID 9732414)
- Methiothepin inhibits the reaction [the compound results in increased palmitoylation of GNAS protein] (PMID 9732414)
- [1-(2-methoxyphenyl)-4-(4-(2-phthalimido)butyl)piperazine binds to and results in decreased activity of HTR1A protein] which results in decreased susceptibility to the compound (PMID 16528294)
- [8-Hydroxy-2-(di-n-propylamino)tetralin binds to and results in increased activity of HTR1A protein] which results in increased susceptibility to the compound (PMID 16528294)
- Fluoxetine inhibits the reaction [HTR1A protein results in increased uptake of the compound] (PMID 11106871)
- Guanosine Diphosphate affects the reaction [the compound inhibits the reaction [N-(2-(4-(2-methoxyphenyl)-1-piperazinyl)ethyl)-N-(2-pyridinyl)cyclohexanecarboxamide binds to HTR1A protein]] (PMID 21126535)
- Guanosine Triphosphate affects the reaction [the compound binds to HTR1A protein] (PMID 21126535)
- Guanosine Triphosphate affects the reaction [the compound inhibits the reaction [N-(2-(4-(2-methoxyphenyl)-1-piperazinyl)ethyl)-N-(2-pyridinyl)cyclohexanecarboxamide binds to HTR1A protein]] (PMID 21126535)
- HTR1A protein affects the susceptibility to the compound (PMID 16528294)
- HTR1A protein results in increased uptake of the compound (PMID 11106871)
- Magnesium affects the reaction [the compound inhibits the reaction [N-(2-(4-(2-methoxyphenyl)-1-piperazinyl)ethyl)-N-(2-pyridinyl)cyclohexanecarboxamide binds to HTR1A protein]] (PMID 21126535)
- Manganese affects the reaction [the compound inhibits the reaction [N-(2-(4-(2-methoxyphenyl)-1-piperazinyl)ethyl)-N-(2-pyridinyl)cyclohexanecarboxamide binds to HTR1A protein]] (PMID 21126535)
- Manganese inhibits the reaction [Guanosine Triphosphate affects the reaction [the compound binds to HTR1A protein]] (PMID 21126535)
- N-(2-(4-(2-methoxyphenyl)-1-piperazinyl)ethyl)-N-(2-pyridinyl)cyclohexanecarboxamide promotes the reaction [Fluoxetine inhibits the reaction [HTR1A protein results in increased uptake of the compound]] (PMID 11106871)
- the compound inhibits the reaction [N-(2-(4-(2-methoxyphenyl)-1-piperazinyl)ethyl)-N-(2-pyridinyl)cyclohexanecarboxamide binds to HTR1A protein] (PMID 21126535)
- HTR2A protein affects the susceptibility to the compound (PMID 16528294, 8627522)
- [Ketanserin binds to and results in decreased activity of HTR2A protein] inhibits the reaction [Methamphetamine results in decreased abundance of the compound] (PMID 19879056)
- [Ketanserin binds to and results in decreased activity of HTR2A protein] which results in decreased susceptibility to the compound (PMID 16528294)
- Phenoxybenzamine affects the reaction [the compound binds to HTR2A protein] (PMID 8627522)
- HTR2B protein affects the susceptibility to the compound (PMID 8627522)
- Fluoxetine inhibits the reaction [the compound binds to and results in increased activity of HTR2C protein] (PMID 9050900)
- [Fluoxetine results in increased abundance of the compound] which results in decreased expression of HTR2C mRNA (PMID 21554931)
- the compound binds to and results in increased activity of HTR2C protein (PMID 9050900)
- Cocaine inhibits the reaction [the compound results in increased activity of HTR3A protein] (PMID 32209479)
- ITGA2 protein results in increased susceptibility to [KNG1 protein modified form co-treated with TAC1 protein modified form co-treated with the compound co-treated with Dinoprostone co-treated with Histamine] (PMID 18234883)
- the compound inhibits the reaction [KCNK3 protein results in increased transport of Potassium] (PMID 16020457)
- Dinoprostone promotes the reaction [Histamine promotes the reaction [the compound promotes the reaction [KNG1 protein results in increased secretion of TAC1 protein]]] (PMID 11166334)
- Flurbiprofen inhibits the reaction [[KNG1 protein co-treated with the compound co-treated with Histamine] results in increased abundance of Dinoprostone] (PMID 12791437)
- Flurbiprofen inhibits the reaction [[the compound co-treated with Histamine] promotes the reaction [KNG1 protein results in increased abundance of Dinoprostone]] (PMID 11166334)
- Histamine promotes the reaction [the compound promotes the reaction [KNG1 protein results in increased secretion of TAC1 protein]] (PMID 11166334)
- [KNG1 protein co-treated with the compound co-treated with Histamine] results in increased abundance of Dinoprostone (PMID 12791437)
- [the compound co-treated with Histamine] promotes the reaction [KNG1 protein results in increased abundance of Dinoprostone] (PMID 11166334)
- the compound promotes the reaction [KNG1 protein results in increased abundance of Dinoprostone] (PMID 11166334)
- the compound promotes the reaction [KNG1 protein results in increased secretion of TAC1 protein] (PMID 11166334)
- [MAOA protein results in increased hydroxylation of the compound] which results in increased chemical synthesis of Hydroxyindoleacetic Acid (PMID 32243540)
- cyclocurcumin inhibits the reaction [the compound results in increased phosphorylation of MYL2 protein] (PMID 28068085)
- [dextrallorphan binds to OPRD1 protein] which results in decreased uptake of the compound (PMID 7562497)
- [Dextromethorphan binds to OPRD1 protein] which results in decreased uptake of the compound (PMID 7562497)
- [Dextropropoxyphene binds to OPRD1 protein] which results in decreased uptake of the compound (PMID 7562497)
- [Dextrorphan binds to OPRD1 protein] which results in decreased uptake of the compound (PMID 7562497)
- [Levallorphan binds to OPRD1 protein] which results in decreased uptake of the compound (PMID 7562497)
- [Levorphanol binds to OPRD1 protein] which results in decreased uptake of the compound (PMID 7562497)
- [Methadone binds to OPRD1 protein] which results in decreased uptake of the compound (PMID 7562497)
- [Methadyl Acetate binds to OPRD1 protein] which results in decreased uptake of the compound (PMID 7562497)
- [Tramadol binds to OPRD1 protein] which results in decreased uptake of the compound (PMID 7562497)
- [dextrallorphan binds to OPRK1 protein] which results in decreased uptake of the compound (PMID 7562497)
- [Dextromethorphan binds to OPRK1 protein] which results in decreased uptake of the compound (PMID 7562497)
- [Dextropropoxyphene binds to OPRK1 protein] which results in decreased uptake of the compound (PMID 7562497)
- [Dextrorphan binds to OPRK1 protein] which results in decreased uptake of the compound (PMID 7562497)
- [Levallorphan binds to OPRK1 protein] which results in decreased uptake of the compound (PMID 7562497)
- [Levorphanol binds to OPRK1 protein] which results in decreased uptake of the compound (PMID 7562497)
- [Methadone binds to OPRK1 protein] which results in decreased uptake of the compound (PMID 7562497)
- [Methadyl Acetate binds to OPRK1 protein] which results in decreased uptake of the compound (PMID 7562497)
- [Tramadol binds to OPRK1 protein] which results in decreased uptake of the compound (PMID 7562497)
- [dextrallorphan binds to OPRM1 protein] which results in decreased uptake of the compound (PMID 7562497)
- [Dextromethorphan binds to OPRM1 protein] which results in decreased uptake of the compound (PMID 7562497)
- [Dextropropoxyphene binds to OPRM1 protein] which results in decreased uptake of the compound (PMID 7562497)
- [Dextrorphan binds to OPRM1 protein] which results in decreased uptake of the compound (PMID 7562497)
- [Levallorphan binds to OPRM1 protein] which results in decreased uptake of the compound (PMID 7562497)
- [Levorphanol binds to OPRM1 protein] which results in decreased uptake of the compound (PMID 7562497)
- [Methadone binds to OPRM1 protein] which results in decreased uptake of the compound (PMID 7562497)
- [Methadyl Acetate binds to OPRM1 protein] which results in decreased uptake of the compound (PMID 7562497)
- [Tramadol binds to OPRM1 protein] which results in decreased uptake of the compound (PMID 7562497)
- the compound inhibits the reaction [Isoproterenol results in increased expression of PENK mRNA] (PMID 1363325)
- 2-(2-amino-3-methoxyphenyl)-4H-1-benzopyran-4-one inhibits the reaction [the compound results in increased expression of PTGS2 mRNA] (PMID 21262218)
- AG 1879 inhibits the reaction [the compound results in increased expression of PTGS2 mRNA] (PMID 21262218)
- bisindolylmaleimide I inhibits the reaction [the compound results in increased expression of PTGS2 mRNA] (PMID 21262218)
- Calcium deficiency inhibits the reaction [the compound results in increased expression of PTGS2 mRNA] (PMID 21262218)
- pyrazolanthrone inhibits the reaction [the compound results in increased expression of PTGS2 mRNA] (PMID 21262218)
- sarpogrelate inhibits the reaction [the compound results in increased expression of PTGS2 mRNA] (PMID 21262218)
- sarpogrelate inhibits the reaction [the compound results in increased expression of PTGS2 protein] (PMID 21262218)
- SB 203580 inhibits the reaction [the compound results in increased expression of PTGS2 mRNA] (PMID 21262218)
- Carbonyl Cyanide p-Trifluoromethoxyphenylhydrazone inhibits the reaction [SLC18A2 protein results in increased uptake of the compound] (PMID 1438304)
- Dopamine inhibits the reaction [SLC18A2 protein results in increased uptake of the compound] (PMID 1438304)
- Norepinephrine inhibits the reaction [SLC18A2 protein results in increased uptake of the compound] (PMID 1438304)
- Reserpine inhibits the reaction [SLC18A2 protein results in increased uptake of the compound] (PMID 1438304, 18287335)
- the compound inhibits the reaction [SLC18A2 protein binds to Reserpine] (PMID 9038139)
- the compound inhibits the reaction [SLC18A2 protein results in increased uptake of the compound] (PMID 1438304)
- SLC18A2 protein binds to the compound (PMID 9038139)
- SLC18A2 protein results in increased transport of the compound (PMID 9038139)
- SLC18A2 protein results in increased uptake of the compound (PMID 1438304, 18287335)
- Tetrabenazine inhibits the reaction [SLC18A2 protein results in increased uptake of the compound] (PMID 1438304)
- tributyltin inhibits the reaction [SLC18A2 protein results in increased uptake of the compound] (PMID 1438304)
- Valinomycin promotes the reaction [SLC18A2 protein results in increased uptake of the compound] (PMID 18287335)
- the compound inhibits the reaction [SLC22A3 protein results in increased transport of Histamine] (PMID 16928864)
- the compound inhibits the reaction [SLC22A3 protein results in increased uptake of 1-Methyl-4-phenylpyridinium] (PMID 9830022)
- 4-methylaminorex inhibits the reaction [SLC6A4 protein results in increased uptake of the compound] (PMID 24841869)
- Aminorex inhibits the reaction [SLC6A4 protein results in increased uptake of the compound] (PMID 24841869)
- Dextroamphetamine inhibits the reaction [SLC6A4 protein results in increased uptake of the compound] (PMID 24841869)
- [Fluoxetine results in decreased expression of SLC6A4 mRNA] which results in decreased abundance of the compound (PMID 16982082)
- para-methyl-4-methylaminorex inhibits the reaction [SLC6A4 protein results in increased uptake of the compound] (PMID 24841869)
- SLC6A4 protein results in increased uptake of the compound (PMID 24841869)
- SULT1A1 protein results in increased sulfation of the compound (PMID 11181495)
- [Sulindac results in decreased activity of TDO2 protein] which results in increased abundance of the compound (PMID 16952380)
- [Tolmetin results in decreased activity of TDO2 protein] which results in increased abundance of the compound (PMID 16952380)
- the compound promotes the reaction [[Capsaicin results in increased activity of TRPV1 protein] which results in increased transport of Calcium] (PMID 16901936)

Effects on cell and tissue processes:
- [the compound results in decreased positive regulation of voltage-gated potassium channel activity] which results in decreased A-type (transient outward) potassium channel activity, in Middle Cerebral Artery, Myocytes, Smooth Muscle, Cells, Cultured (PMID 27789734)
- [[the compound results in increased susceptibility to 4-Aminopyridine] which results in decreased positive regulation of voltage-gated potassium channel activity] which results in decreased A-type (transient outward) potassium channel activity, in Middle Cerebral Artery, Myocytes, Smooth Muscle, Cells, Cultured (PMID 27789734)
- [6-hydroxy-5-((p- sulfophenyl)azo)-2-naphthalenesulfonic acid disodium salt affects biogenic amine metabolic process] which results in decreased abundance of the compound, in Hippocampus (PMID 38489857)
- the compound inhibits the reaction [[Rhodopsin results in increased inorganic cation import across plasma membrane] which results in increased evoked excitatory postsynaptic potential], in Dorsal Raphe Nucleus, Serotonergic Neurons (PMID 27114535)
- the compound inhibits the reaction [[Rhodopsin results in increased inorganic cation import across plasma membrane] which results in increased evoked excitatory postsynaptic potential], in Dorsal Raphe Nucleus, GABAergic Neurons (PMID 27114535)
- 6-chloro-5-methyl-1-((2-(2-methylpyrid-3-yloxy)pyrid-5-yl)carbamoyl)indoline affects the reaction [the compound results in increased excitatory postsynaptic potential], in Prefrontal Cortex, Pyramidal Cells (PMID 10078993)
- Ketanserin affects the reaction [the compound results in increased excitatory postsynaptic potential], in Prefrontal Cortex, Pyramidal Cells (PMID 10078993)
- SB 206553 affects the reaction [the compound results in increased excitatory postsynaptic potential], in Prefrontal Cortex, Pyramidal Cells (PMID 10078993)
- the compound results in decreased excitatory postsynaptic potential, in Periaqueductal Gray, Neurons (PMID 19014464)
- the compound results in increased excitatory postsynaptic potential, in Prefrontal Cortex, Pyramidal Cells (PMID 10078993)
- [Indomethacin affects indole metabolic process] which results in decreased abundance of the compound, in Urine (PMID 36868495)
- [2-(((3-(morpholinylmethyl)-2H-chromen-8-yl)oxy)methyl)morpholine binds to and results in decreased activity of HTR1B protein] inhibits the reaction [the compound results in decreased inhibitory postsynaptic potential], in Periaqueductal Gray, Neurons (PMID 19014464)
- Chlorpromazine inhibits the reaction [the compound results in increased inhibitory postsynaptic potential], in Olfactory Pathways, Pyramidal Cells (PMID 7513386)
- Clozapine inhibits the reaction [the compound results in increased inhibitory postsynaptic potential], in Olfactory Pathways, Pyramidal Cells (PMID 7513386)
- Haloperidol inhibits the reaction [the compound results in increased inhibitory postsynaptic potential], in Olfactory Pathways, Pyramidal Cells (PMID 7513386)
- Risperidone inhibits the reaction [the compound results in increased inhibitory postsynaptic potential], in Olfactory Pathways, Pyramidal Cells (PMID 7513386)
- the compound results in decreased inhibitory postsynaptic potential, in Periaqueductal Gray, Neurons (PMID 19014464)
- the compound results in increased inhibitory postsynaptic potential, in Olfactory Pathways, Pyramidal Cells (PMID 7513386)
- the compound inhibits the reaction [Rhodopsin results in increased inorganic cation import across plasma membrane], in Dorsal Raphe Nucleus, Serotonergic Neurons (PMID 27114535)
- the compound inhibits the reaction [Rhodopsin results in increased inorganic cation import across plasma membrane], in Dorsal Raphe Nucleus, GABAergic Neurons (PMID 27114535)
- the compound results in increased negative regulation of large conductance calcium-activated potassium channel activity, in Middle Cerebral Artery, Myocytes, Smooth Muscle, Cells, Cultured (PMID 27789734)
- [the compound results in increased susceptibility to 4-Aminopyridine] which results in increased negative regulation of large conductance calcium-activated potassium channel activity, in Middle Cerebral Artery, Myocytes, Smooth Muscle, Cells, Cultured (PMID 27789734)
- the compound results in increased negative regulation of neuronal action potential, in Cerebral Cortex, Neurons, Cells, Cultured (PMID 29596924)
- [Cyclophosphamide results in increased negative regulation of serotonin biosynthetic process] which results in decreased abundance of the compound, in Brain (PMID 37419146)
- Quercetin inhibits the reaction [[Cyclophosphamide results in increased negative regulation of serotonin biosynthetic process] which results in decreased abundance of the compound], in Brain (PMID 37419146)
- [1-(3-chlorophenyl)biguanide affects neurotransmitter biosynthetic process] which results in decreased abundance of the compound, in Hippocampus (PMID 21735137)
- [BESEB CDRI-08 affects neurotransmitter biosynthetic process] which results in increased abundance of the compound, in Hippocampus (PMID 21735137)
- BESEB CDRI-08 inhibits the reaction [[1-(3-chlorophenyl)biguanide affects neurotransmitter biosynthetic process] which results in decreased abundance of the compound], in Hippocampus (PMID 21735137)
- [acetosulfame affects neurotransmitter metabolic process] which results in increased abundance of the compound, in Feces (PMID 35588986)
- [Aluminum Chloride results in increased neurotransmitter metabolic process] which results in decreased abundance of the compound, in Brain (PMID 35526705)
- [Aluminum Chloride results in increased neurotransmitter metabolic process] which results in decreased abundance of the compound, in Hippocampus (PMID 36447373)
- Apigenin inhibits the reaction [[Methylmercury Compounds affects neurotransmitter metabolic process] which results in decreased abundance of the compound], in Brain (PMID 35373622)
- [Doxorubicin results in increased neurotransmitter metabolic process] which results in decreased abundance of the compound, in Prosencephalon (PMID 28815802)
- Ellagic Acid inhibits the reaction [[Doxorubicin results in increased neurotransmitter metabolic process] which results in decreased abundance of the compound], in Prosencephalon (PMID 28815802)
- linalool inhibits the reaction [[Methamphetamine affects neurotransmitter metabolic process] which results in increased abundance of the compound], in Hypothalamus (PMID 37729970)
- Melatonin inhibits the reaction [[Aluminum Chloride results in increased neurotransmitter metabolic process] which results in decreased abundance of the compound], in Brain (PMID 35526705)
- [Methamphetamine affects neurotransmitter metabolic process] which results in increased abundance of the compound, in Hypothalamus (PMID 37729970)
- [Methylmercury Compounds affects neurotransmitter metabolic process] which results in decreased abundance of the compound, in Brain (PMID 35373622)
- [propionic acid affects neurotransmitter metabolic process] which results in decreased abundance of the compound, in Brain (PMID 33906504)
- purmorphamine inhibits the reaction [[propionic acid affects neurotransmitter metabolic process] which results in decreased abundance of the compound], in Brain (PMID 33906504)
- Rosmarinic Acid inhibits the reaction [[Doxorubicin results in increased neurotransmitter metabolic process] which results in decreased abundance of the compound], in Prosencephalon (PMID 28815802)
- [Saccharin affects neurotransmitter metabolic process] which results in increased abundance of the compound, in Feces (PMID 35588986)
- Zinc Sulfate inhibits the reaction [[Aluminum Chloride results in increased neurotransmitter metabolic process] which results in decreased abundance of the compound], in Brain (PMID 35526705)
- [Carbachol results in increased positive regulation of basophil degranulation] which results in increased secretion of the compound, in Basophils, Cell Line, Tumor (PMID 9590266)
- [dinitrophenyl-bovine serum albumin results in increased positive regulation of basophil degranulation] which results in increased secretion of the compound, in Basophils, Cell Line, Tumor (PMID 9590266)
- [[p-Methoxy-N-methylphenethylamine co-treated with Quercetin] results in increased positive regulation of basophil degranulation] which results in increased secretion of the compound, in Basophils, Cell Line, Tumor (PMID 9590266)
- the compound results in increased positive regulation of cytosolic calcium ion concentration, in Muscle, Smooth, Vascular, Cells, Cultured (PMID 24449418)
- the compound results in increased positive regulation of cytosolic calcium ion concentration, in Middle Cerebral Artery, Myocytes, Smooth Muscle, Cells, Cultured (PMID 27789734)
- Simvastatin inhibits the reaction [the compound results in increased positive regulation of cytosolic calcium ion concentration], in Muscle, Smooth, Vascular, Cells, Cultured (PMID 24449418)
- sarpogrelate inhibits the reaction [the compound inhibits the reaction [Blood Glucose results in increased positive regulation of insulin secretion involved in cellular response to glucose stimulus]], in Pancreas (PMID 21183729)

Compound: Serotonin (MeSH D012701)
